Mlycd, malonyl-CoA decarboxylase (Mus musculus)
===============================================

Lipid-related gene in the LIPID MAPS Proteome Database (LMP000544). Gene ID 56690. UniProt Q99J39.

Synonyms: AI324784; Mcd
Alternate names: malonyl-CoA decarboxylase, mitochondrial
Map Location: 8 E1 8
EC Number: 4.1.1.9
Catalytic Activity: Malonyl-CoA = acetyl-CoA + CO(2). {ECO:0000269 PubMed:17030679}.
Disruption Phenotype: Mice show an increased expression of genes regulating fatty acid utilization and likely contributes to the absence of changes in energy metabolism in the aerobic heart. Display a preference for glucose utilization after ischemia and improve functional recovery of the heart. {ECO:0000269 PubMed:17030679}.
Enzyme Regulation: Malonyl-CoA decarboxylase activity does not require any cofactors or divalent metal ions. {ECO:0000250}.
Function: Catalyzes the conversion of malonyl-CoA to acetyl-CoA. In the fatty acid biosynthesis MCD selectively removes malonyl-CoA and thus assures that methyl-malonyl-CoA is the only chain elongating substrate for fatty acid synthase and that fatty acids with multiple methyl side chains are produced. In peroxisomes it may be involved in degrading intraperoxisomal malonyl-CoA, which is generated by the peroxisomal beta-oxidation of odd chain-length dicarboxylic fatty acids. Plays a role in the metabolic balance between glucose and lipid oxidation in muscle independent of alterations in insulin signaling. Plays a role in controlling the extent of ischemic injury by promoting glucose oxidation. {ECO:0000269 PubMed:17030679, ECO:0000269 PubMed:23746352}.
Pathway: Metabolic intermediate biosynthesis; acetyl-CoA biosynthesis; acetyl-CoA from malonyl-CoA: step 1/1.
Ptm: Acetylation at Lys-471 activates malonyl-CoA decarboxylase activity. Deacetylation at Lys-471 by SIRT4 represses activity, leading to promote lipogenesis. {ECO:0000269 PubMed:23576753, ECO:0000269 PubMed:23746352}.
Ptm: Interchain disulfide bonds may form in peroxisomes (Potential). Interchain disulfide bonds are not expected to form in the reducing environment of the cytoplasm and mitochondria. {ECO:0000305}.
Subcellular Location: Cytoplasm {ECO:0000250}. Mitochondrion matrix {ECO:0000269 PubMed:23746352}. Peroxisome {ECO:0000250}. Peroxisome matrix {ECO:0000250}. Note=Enzymatically active in all three subcellular compartments. {ECO:0000250}.
Subunit: Homotetramer. Dimer of dimers. The two subunits within a dimer display conformational differences suggesting that at any given moment, only one of the two subunits is competent for malonyl-CoA binding and catalytic activity. Under oxidizing conditions, can form disulfide-linked homotetramers (in vitro). Associates with the peroxisomal targeting signal receptor PEX5 (By similarity). {ECO:0000250}.
KEGG pathways: AMPK signaling pathway; Metabolic pathways; Peroxisome
GO function: malonyl-CoA decarboxylase activity (IDA)
GO process: acetyl-CoA biosynthetic process (ISS); fatty acid biosynthetic process (ISS); fatty acid oxidation (IEA); malonyl-CoA catabolic process (IDA); positive regulation of fatty acid oxidation (IDA); regulation of fatty acid beta-oxidation (IEA); regulation of glucose metabolic process (ISS); response to ischemia (ISS)
GO component: cytoplasm (ISS); cytosol (IEA); mitochondrial matrix (IDA); mitochondrion (IDA); peroxisomal matrix (ISS); peroxisome (ISS)
Domains: Malonyl-CoA decarboxylase